Aave_3430 regulon
Variovorax paradoxus S110, RegPrecise 3

Regulator family: GntR/MocR
Regulator locus tag: Vapar_0983
Regulog: Aave_3430 - Comamonadaceae
Regulator type: Transcription factor
Size: 2 genes in 2 operons
Method: comparative genomics reconstruction; positions are relative to the first gene's start codon

Regulated operons:
Operon Vapar_0984
  Site: ACAGATGCAGTTGC-(11)-ACCATAACAGATGC-(9)-ACCGCTGTTCCGGT-(11)-GGGTGTGTGCCTGT at -140 (score 21.4)
  Vapar_0984: hypothetical protein
Operon Aave_3430
  Site: ACAGGCACACACCC-(11)-ACCGGAACAGCGGT-(9)-GCATCTGTTATGGT-(11)-GCAACTGCATCTGT at -120 (score 14.2)
  Aave_3430 (Vapar_0983): Transcriptional regulator, GntR family
